13-methyl-alpha-democritene biosynthetic gene cluster from Pseudomonas chlororaphis Lzh-5 (MIBiG BGC0003322)

Organism: Pseudomonas chlororaphis Lzh-5 (NCBI taxon 587753)
Biosynthetic class: terpene, Sesquiterpene (precursor FPP; synthases or cyclases PcMT-alpha, PcTPS4, PcTPS2, PcTPS1, PcTPS3)
Locus: NZ_CP025309.1, positions 3289980-3303655. Evidence linking the locus to the compound: Heterologous expression [doi:10.1021/jacs.5c15311]
Annotation: completeness complete, quality questionable.

Compounds
- 13-methyl-alpha-democritene: C17H28, 232.2190 Da; SMILES CC1=C(C)[C@]2(CC)[C@H](C)[C@@H](C)[C@H]1C2/C(C)=C/C; structure evidence: NMR [doi:10.1021/jacs.5c15311]

Enzyme order:  PcMT-alpha ->  PcT5MT ->  PcTPS4 => alpha-PCPP ([H][C@]1(C)C(CC)=C(C)[C@@](C)(CC/C(C)=C/COP(=O)(O)OP(=O)(O)O)[C@@H]1C); gamma-PSPP ([H][C@]1(C)C(=C)[C@H](C)[C@@](C)(CC/C(C)=C/COP(=O)(O)OP(=O)(O)O)[C@@H]1C); 13-methyl-democratine (CC1=C(C)[C@]2(CC)[C@H](C)[C@@H](C)[C@H]1C2/C(C)=C/C) [doi:10.1021/jacs.5c15311]

Annotated genes
- PcTPS4 (WP_101282458.1): terpene synthase family protein
- PcTPS3 (WP_101282461.1): terpene synthase family protein
- PcTPS2 (WP_101282462.1): terpene synthase family protein
- PcTPS1 (WP_101282463.1): terpene synthase family protein
- PcMT-alpha (WP_198560294.1): SAM-dependent Methyl Transferase Alpha Group
- PcT5MT (WP_101282459.1): SAM-dependent Methyl Transferase Beta Group

References: doi:10.1021/jacs.5c15311